# hsa-miR-5095

Organism: Mus musculus
Source: miRTarBase
Content: experimentally tested microRNA to target interactions; genes are those of the organism named

Weak evidence from HITS-CLIP聽, PMID 24038734 (2):
Gmps, Fam120c
